5-Methylcytosine (part 2 of 2)
Homo sapiens, Comparative Toxicogenomics Database, MeSH D044503

- [[sodium arsenite results in increased DNA modification] which results in decreased hydroxylation of 5-Methylcytosine] which results in decreased metabolism of LAMB4 gene, in Bronchi, Epithelial Cells, Cell Line, Transformed (PMID 29175454)
- [[sodium arsenite results in increased DNA modification] which results in decreased hydroxylation of 5-Methylcytosine] which results in decreased metabolism of OLFM1 promoter, in Bronchi, Epithelial Cells, Cell Line, Transformed (PMID 29175454)
- [[sodium arsenite results in increased DNA modification] which results in decreased hydroxylation of 5-Methylcytosine] which results in decreased metabolism of PAK6 gene, in Bronchi, Epithelial Cells, Cell Line, Transformed (PMID 29175454)
- [[sodium arsenite results in increased DNA modification] which results in decreased hydroxylation of 5-Methylcytosine] which results in decreased metabolism of PARVA promoter, in Bronchi, Epithelial Cells, Cell Line, Transformed (PMID 29175454)
- [[sodium arsenite results in increased DNA modification] which results in decreased hydroxylation of 5-Methylcytosine] which results in decreased metabolism of PRKACA promoter, in Bronchi, Epithelial Cells, Cell Line, Transformed (PMID 29175454)
- [[sodium arsenite results in increased DNA modification] which results in decreased hydroxylation of 5-Methylcytosine] which results in decreased metabolism of PTPN1 promoter, in Bronchi, Epithelial Cells, Cell Line, Transformed (PMID 29175454)
- [[sodium arsenite results in increased DNA modification] which results in decreased hydroxylation of 5-Methylcytosine] which results in decreased metabolism of PTPRJ gene, in Bronchi, Epithelial Cells, Cell Line, Transformed (PMID 29175454)
- [[sodium arsenite results in increased DNA modification] which results in decreased hydroxylation of 5-Methylcytosine] which results in decreased metabolism of RAP1A gene, in Bronchi, Epithelial Cells, Cell Line, Transformed (PMID 29175454)
- [[sodium arsenite results in increased DNA modification] which results in decreased hydroxylation of 5-Methylcytosine] which results in decreased metabolism of ROCK2 gene, in Bronchi, Epithelial Cells, Cell Line, Transformed (PMID 29175454)
- [[sodium arsenite results in increased DNA modification] which results in decreased hydroxylation of 5-Methylcytosine] which results in decreased metabolism of TCF7L2 gene, in Bronchi, Epithelial Cells, Cell Line, Transformed (PMID 29175454)
- [[sodium arsenite results in increased DNA modification] which results in decreased hydroxylation of 5-Methylcytosine] which results in decreased metabolism of TUBB promoter, in Bronchi, Epithelial Cells, Cell Line, Transformed (PMID 29175454)
- [[sodium arsenite results in increased DNA modification] which results in decreased hydroxylation of 5-Methylcytosine] which results in increased positive regulation of DNA methylation-dependent heterochromatin formation, in Bronchi, Epithelial Cells, Cell Line, Transformed (PMID 29175454)
- [sodium arsenite results in increased DNA modification] which results in increased hydroxylation of 5-Methylcytosine, in Bronchi, Epithelial Cells, Cell Line, Transformed (PMID 29175454)
- [[sodium arsenite results in increased DNA modification] which results in increased hydroxylation of 5-Methylcytosine] which results in increased abundance of 5-hydroxymethylcytosine, in Bronchi, Epithelial Cells, Cell Line, Transformed (PMID 29175454)
- [[sodium arsenite results in increased DNA modification] which results in increased hydroxylation of 5-Methylcytosine] which results in increased expression of BAG2 mRNA, in Bronchi, Epithelial Cells, Cell Line, Transformed (PMID 29175454)
- [[sodium arsenite results in increased DNA modification] which results in increased hydroxylation of 5-Methylcytosine] which results in increased expression of FGF4 mRNA, in Bronchi, Epithelial Cells, Cell Line, Transformed (PMID 29175454)
- [[sodium arsenite results in increased DNA modification] which results in increased hydroxylation of 5-Methylcytosine] which results in increased expression of FOXC2 mRNA, in Bronchi, Epithelial Cells, Cell Line, Transformed (PMID 29175454)
- [[sodium arsenite results in increased DNA modification] which results in increased hydroxylation of 5-Methylcytosine] which results in increased expression of MMP2 mRNA, in Bronchi, Epithelial Cells, Cell Line, Transformed (PMID 29175454)
- [[sodium arsenite results in increased DNA modification] which results in increased hydroxylation of 5-Methylcytosine] which results in increased expression of PTPN5 mRNA, in Bronchi, Epithelial Cells, Cell Line, Transformed (PMID 29175454)
- [[sodium arsenite results in increased DNA modification] which results in increased hydroxylation of 5-Methylcytosine] which results in increased expression of SNAI1 mRNA, in Bronchi, Epithelial Cells, Cell Line, Transformed (PMID 29175454)
- [[sodium arsenite results in increased DNA modification] which results in increased hydroxylation of 5-Methylcytosine] which results in increased expression of SOX10 mRNA, in Bronchi, Epithelial Cells, Cell Line, Transformed (PMID 29175454)
- [[sodium arsenite results in increased DNA modification] which results in increased hydroxylation of 5-Methylcytosine] which results in increased expression of TET3 mRNA, in Bronchi, Epithelial Cells, Cell Line, Transformed (PMID 29175454)
- [[sodium arsenite results in increased DNA modification] which results in increased hydroxylation of 5-Methylcytosine] which results in increased expression of UBB mRNA, in Bronchi, Epithelial Cells, Cell Line, Transformed (PMID 29175454)
- [[sodium arsenite results in increased DNA modification] which results in increased hydroxylation of 5-Methylcytosine] which results in increased metabolism of ADCY6 gene, in Bronchi, Epithelial Cells, Cell Line, Transformed (PMID 29175454)
- [[sodium arsenite results in increased DNA modification] which results in increased hydroxylation of 5-Methylcytosine] which results in increased metabolism of AKT1 gene, in Bronchi, Epithelial Cells, Cell Line, Transformed (PMID 29175454)
- [[sodium arsenite results in increased DNA modification] which results in increased hydroxylation of 5-Methylcytosine] which results in increased metabolism of AS3MT gene, in Bronchi, Epithelial Cells, Cell Line, Transformed (PMID 29175454)
- [[sodium arsenite results in increased DNA modification] which results in increased hydroxylation of 5-Methylcytosine] which results in increased metabolism of BAG2 promoter, in Bronchi, Epithelial Cells, Cell Line, Transformed (PMID 29175454)
- [[sodium arsenite results in increased DNA modification] which results in increased hydroxylation of 5-Methylcytosine] which results in increased metabolism of BRAF gene, in Bronchi, Epithelial Cells, Cell Line, Transformed (PMID 29175454)
- [[sodium arsenite results in increased DNA modification] which results in increased hydroxylation of 5-Methylcytosine] which results in increased metabolism of CA10 gene, in Bronchi, Epithelial Cells, Cell Line, Transformed (PMID 29175454)
- [[sodium arsenite results in increased DNA modification] which results in increased hydroxylation of 5-Methylcytosine] which results in increased metabolism of CLDN14 promoter, in Bronchi, Epithelial Cells, Cell Line, Transformed (PMID 29175454)
- [[sodium arsenite results in increased DNA modification] which results in increased hydroxylation of 5-Methylcytosine] which results in increased metabolism of CLDN1 gene, in Bronchi, Epithelial Cells, Cell Line, Transformed (PMID 29175454)
- [[sodium arsenite results in increased DNA modification] which results in increased hydroxylation of 5-Methylcytosine] which results in increased metabolism of CTNNB1 gene, in Bronchi, Epithelial Cells, Cell Line, Transformed (PMID 29175454)
- [[sodium arsenite results in increased DNA modification] which results in increased hydroxylation of 5-Methylcytosine] which results in increased metabolism of CTTN gene, in Bronchi, Epithelial Cells, Cell Line, Transformed (PMID 29175454)
- [[sodium arsenite results in increased DNA modification] which results in increased hydroxylation of 5-Methylcytosine] which results in increased metabolism of DNMT1 gene, in Bronchi, Epithelial Cells, Cell Line, Transformed (PMID 29175454)
- [[sodium arsenite results in increased DNA modification] which results in increased hydroxylation of 5-Methylcytosine] which results in increased metabolism of DNMT3A gene, in Bronchi, Epithelial Cells, Cell Line, Transformed (PMID 29175454)
- [[sodium arsenite results in increased DNA modification] which results in increased hydroxylation of 5-Methylcytosine] which results in increased metabolism of DNMT3B gene, in Bronchi, Epithelial Cells, Cell Line, Transformed (PMID 29175454)
- [[sodium arsenite results in increased DNA modification] which results in increased hydroxylation of 5-Methylcytosine] which results in increased metabolism of DSCAM gene, in Bronchi, Epithelial Cells, Cell Line, Transformed (PMID 29175454)
- [[sodium arsenite results in increased DNA modification] which results in increased hydroxylation of 5-Methylcytosine] which results in increased metabolism of ERBB2 gene, in Bronchi, Epithelial Cells, Cell Line, Transformed (PMID 29175454)
- [[sodium arsenite results in increased DNA modification] which results in increased hydroxylation of 5-Methylcytosine] which results in increased metabolism of FGF4 promoter, in Bronchi, Epithelial Cells, Cell Line, Transformed (PMID 29175454)
- [[sodium arsenite results in increased DNA modification] which results in increased hydroxylation of 5-Methylcytosine] which results in increased metabolism of FN1 gene, in Bronchi, Epithelial Cells, Cell Line, Transformed (PMID 29175454)
- [[sodium arsenite results in increased DNA modification] which results in increased hydroxylation of 5-Methylcytosine] which results in increased metabolism of FOXC2 promoter, in Bronchi, Epithelial Cells, Cell Line, Transformed (PMID 29175454)
- [[sodium arsenite results in increased DNA modification] which results in increased hydroxylation of 5-Methylcytosine] which results in increased metabolism of GDF6 gene, in Bronchi, Epithelial Cells, Cell Line, Transformed (PMID 29175454)
- [[sodium arsenite results in increased DNA modification] which results in increased hydroxylation of 5-Methylcytosine] which results in increased metabolism of GNAI2 gene, in Bronchi, Epithelial Cells, Cell Line, Transformed (PMID 29175454)
- [[sodium arsenite results in increased DNA modification] which results in increased hydroxylation of 5-Methylcytosine] which results in increased metabolism of GNAS promoter, in Bronchi, Epithelial Cells, Cell Line, Transformed (PMID 29175454)
- [[sodium arsenite results in increased DNA modification] which results in increased hydroxylation of 5-Methylcytosine] which results in increased metabolism of GPR160 gene, in Bronchi, Epithelial Cells, Cell Line, Transformed (PMID 29175454)
- [[sodium arsenite results in increased DNA modification] which results in increased hydroxylation of 5-Methylcytosine] which results in increased metabolism of GPRIN1 gene, in Bronchi, Epithelial Cells, Cell Line, Transformed (PMID 29175454)
- [[sodium arsenite results in increased DNA modification] which results in increased hydroxylation of 5-Methylcytosine] which results in increased metabolism of IGSF9B gene, in Bronchi, Epithelial Cells, Cell Line, Transformed (PMID 29175454)
- [[sodium arsenite results in increased DNA modification] which results in increased hydroxylation of 5-Methylcytosine] which results in increased metabolism of INSR gene, in Bronchi, Epithelial Cells, Cell Line, Transformed (PMID 29175454)
- [[sodium arsenite results in increased DNA modification] which results in increased hydroxylation of 5-Methylcytosine] which results in increased metabolism of ITGA1 gene, in Bronchi, Epithelial Cells, Cell Line, Transformed (PMID 29175454)
- [[sodium arsenite results in increased DNA modification] which results in increased hydroxylation of 5-Methylcytosine] which results in increased metabolism of ITGA7 gene, in Bronchi, Epithelial Cells, Cell Line, Transformed (PMID 29175454)
- [[sodium arsenite results in increased DNA modification] which results in increased hydroxylation of 5-Methylcytosine] which results in increased metabolism of ITGB4 gene, in Bronchi, Epithelial Cells, Cell Line, Transformed (PMID 29175454)
- [[sodium arsenite results in increased DNA modification] which results in increased hydroxylation of 5-Methylcytosine] which results in increased metabolism of ITGB8 gene, in Bronchi, Epithelial Cells, Cell Line, Transformed (PMID 29175454)
- [[sodium arsenite results in increased DNA modification] which results in increased hydroxylation of 5-Methylcytosine] which results in increased metabolism of JAM2 gene, in Bronchi, Epithelial Cells, Cell Line, Transformed (PMID 29175454)
- [[sodium arsenite results in increased DNA modification] which results in increased hydroxylation of 5-Methylcytosine] which results in increased metabolism of LAMB1 gene, in Bronchi, Epithelial Cells, Cell Line, Transformed (PMID 29175454)
- [[sodium arsenite results in increased DNA modification] which results in increased hydroxylation of 5-Methylcytosine] which results in increased metabolism of LPAR1 gene, in Bronchi, Epithelial Cells, Cell Line, Transformed (PMID 29175454)
- [[sodium arsenite results in increased DNA modification] which results in increased hydroxylation of 5-Methylcytosine] which results in increased metabolism of MAPK3 gene, in Bronchi, Epithelial Cells, Cell Line, Transformed (PMID 29175454)
- [[sodium arsenite results in increased DNA modification] which results in increased hydroxylation of 5-Methylcytosine] which results in increased metabolism of MMP2 promoter, in Bronchi, Epithelial Cells, Cell Line, Transformed (PMID 29175454)
- [[sodium arsenite results in increased DNA modification] which results in increased hydroxylation of 5-Methylcytosine] which results in increased metabolism of MYL9 gene, in Bronchi, Epithelial Cells, Cell Line, Transformed (PMID 29175454)
- [[sodium arsenite results in increased DNA modification] which results in increased hydroxylation of 5-Methylcytosine] which results in increased metabolism of MYLK gene, in Bronchi, Epithelial Cells, Cell Line, Transformed (PMID 29175454)
- [[sodium arsenite results in increased DNA modification] which results in increased hydroxylation of 5-Methylcytosine] which results in increased metabolism of NCAM2 gene, in Bronchi, Epithelial Cells, Cell Line, Transformed (PMID 29175454)
- [[sodium arsenite results in increased DNA modification] which results in increased hydroxylation of 5-Methylcytosine] which results in increased metabolism of NRG3 gene, in Bronchi, Epithelial Cells, Cell Line, Transformed (PMID 29175454)
- [[sodium arsenite results in increased DNA modification] which results in increased hydroxylation of 5-Methylcytosine] which results in increased metabolism of OLFM1 gene, in Bronchi, Epithelial Cells, Cell Line, Transformed (PMID 29175454)
- [[sodium arsenite results in increased DNA modification] which results in increased hydroxylation of 5-Methylcytosine] which results in increased metabolism of OSBP2 gene, in Bronchi, Epithelial Cells, Cell Line, Transformed (PMID 29175454)
- [[sodium arsenite results in increased DNA modification] which results in increased hydroxylation of 5-Methylcytosine] which results in increased metabolism of PAK2 gene, in Bronchi, Epithelial Cells, Cell Line, Transformed (PMID 29175454)
- [[sodium arsenite results in increased DNA modification] which results in increased hydroxylation of 5-Methylcytosine] which results in increased metabolism of PIK3R2 gene, in Bronchi, Epithelial Cells, Cell Line, Transformed (PMID 29175454)
- [[sodium arsenite results in increased DNA modification] which results in increased hydroxylation of 5-Methylcytosine] which results in increased metabolism of PTPN5 promoter, in Bronchi, Epithelial Cells, Cell Line, Transformed (PMID 29175454)
- [[sodium arsenite results in increased DNA modification] which results in increased hydroxylation of 5-Methylcytosine] which results in increased metabolism of PTPRB gene, in Bronchi, Epithelial Cells, Cell Line, Transformed (PMID 29175454)
- [[sodium arsenite results in increased DNA modification] which results in increased hydroxylation of 5-Methylcytosine] which results in increased metabolism of PTPRM gene, in Bronchi, Epithelial Cells, Cell Line, Transformed (PMID 29175454)
- [[sodium arsenite results in increased DNA modification] which results in increased hydroxylation of 5-Methylcytosine] which results in increased metabolism of RAC2 gene, in Bronchi, Epithelial Cells, Cell Line, Transformed (PMID 29175454)
- [[sodium arsenite results in increased DNA modification] which results in increased hydroxylation of 5-Methylcytosine] which results in increased metabolism of RAPGEF1 promoter, in Bronchi, Epithelial Cells, Cell Line, Transformed (PMID 29175454)
- [[sodium arsenite results in increased DNA modification] which results in increased hydroxylation of 5-Methylcytosine] which results in increased metabolism of RHOA gene, in Bronchi, Epithelial Cells, Cell Line, Transformed (PMID 29175454)
- [[sodium arsenite results in increased DNA modification] which results in increased hydroxylation of 5-Methylcytosine] which results in increased metabolism of SEMA5B gene, in Bronchi, Epithelial Cells, Cell Line, Transformed (PMID 29175454)
- [[sodium arsenite results in increased DNA modification] which results in increased hydroxylation of 5-Methylcytosine] which results in increased metabolism of SMAD3 gene, in Bronchi, Epithelial Cells, Cell Line, Transformed (PMID 29175454)
- [[sodium arsenite results in increased DNA modification] which results in increased hydroxylation of 5-Methylcytosine] which results in increased metabolism of SNAI1 promoter, in Bronchi, Epithelial Cells, Cell Line, Transformed (PMID 29175454)
- [[sodium arsenite results in increased DNA modification] which results in increased hydroxylation of 5-Methylcytosine] which results in increased metabolism of SOS1 gene, in Bronchi, Epithelial Cells, Cell Line, Transformed (PMID 29175454)
- [[sodium arsenite results in increased DNA modification] which results in increased hydroxylation of 5-Methylcytosine] which results in increased metabolism of SOX10 promoter, in Bronchi, Epithelial Cells, Cell Line, Transformed (PMID 29175454)
- [[sodium arsenite results in increased DNA modification] which results in increased hydroxylation of 5-Methylcytosine] which results in increased metabolism of SPTAN1 gene, in Bronchi, Epithelial Cells, Cell Line, Transformed (PMID 29175454)
- [[sodium arsenite results in increased DNA modification] which results in increased hydroxylation of 5-Methylcytosine] which results in increased metabolism of TET1 gene, in Bronchi, Epithelial Cells, Cell Line, Transformed (PMID 29175454)
- [[sodium arsenite results in increased DNA modification] which results in increased hydroxylation of 5-Methylcytosine] which results in increased metabolism of TET3 promoter, in Bronchi, Epithelial Cells, Cell Line, Transformed (PMID 29175454)
- [[sodium arsenite results in increased DNA modification] which results in increased hydroxylation of 5-Methylcytosine] which results in increased metabolism of TJP1 gene, in Bronchi, Epithelial Cells, Cell Line, Transformed (PMID 29175454)
- [[sodium arsenite results in increased DNA modification] which results in increased hydroxylation of 5-Methylcytosine] which results in increased metabolism of TLN1 gene, in Bronchi, Epithelial Cells, Cell Line, Transformed (PMID 29175454)
- [[sodium arsenite results in increased DNA modification] which results in increased hydroxylation of 5-Methylcytosine] which results in increased metabolism of TWIST2 gene, in Bronchi, Epithelial Cells, Cell Line, Transformed (PMID 29175454)
- [[sodium arsenite results in increased DNA modification] which results in increased hydroxylation of 5-Methylcytosine] which results in increased metabolism of UBB promoter, in Bronchi, Epithelial Cells, Cell Line, Transformed (PMID 29175454)
- [[sodium arsenite results in increased DNA modification] which results in increased hydroxylation of 5-Methylcytosine] which results in increased negative regulation of DNA methylation-dependent heterochromatin formation, in Bronchi, Epithelial Cells, Cell Line, Transformed (PMID 29175454)
